Factor-VIIa (cpd27048) in ModelSEED biochemistry

Synonyms: a factor VIIa

MetaCyc Factor-VIIa

Formed in:
- Factor-VII <=> Factor-VIIa (rxn18093, EC 3.4.21.38)
- H2O + Factor-VII <=> Factor-VIIa (rxn45183)